1,4-alpha-glucan-branching enzyme (GLC3, YEL011W, UniProt P32775); also called Glycogen-branching enzyme

Organism: Saccharomyces cerevisiae S288C
EC: 2.4.1.18
Location: Cytoplasmic
General function: Involved in catalytic activity
Specific function: Transfers a segment of a (1->4)-alpha-D-glucan chain to a primary hydroxy group in a similar glucan chain

Pathways
Starch and sucrose metabolism (PW002481); Starch and sucrose metabolism (ec00500)

Reactions
amylose => Glycogen + water [cytoplasm] (PMID 19321003, 18846089)

Metabolites
Glycogen; water; Amylose

Gene Ontology
Function: ion binding; cation binding; hydrolase activity; hydrolase activity, acting on glycosyl bonds; hydrolase activity, hydrolyzing O-glycosyl compounds; catalytic activity; binding
Process: primary metabolic process; carbohydrate metabolic process; metabolic process

References
PMID 1634552, PMID 9169868, PMID 14562106, PMID 18407956